Sterol biosynthesis in an organism that the file does not name
Subsystem of OptFlux repository model iFF708, a genome-scale metabolic model of an organism that the file does not name. It holds 31 reactions.

- (R)-mevalonate + CTP => (R)-5-phosphomevalonate + CDP in the cytosol. Mevalonate kinase, no gene assigned.
- ATP + (R)-5-phosphomevalonate => ADP + (R)-5-diphosphomevalonate in the cytosol. Phosphomevalonate kinase, no gene assigned.
- ATP + (R)-5-diphosphomevalonate => ADP + isopentenyl diphosphate + phosphate + CO2 in the cytosol. Diphosphomevalonate decarboxylase, no gene assigned.
- isopentenyl diphosphate <=> dimethylallyl diphosphate in the cytosol. Isopentenyl-diphosphate Delta-isomerase, no gene assigned.
- isopentenyl diphosphate + dimethylallyl diphosphate => diphosphate + geranyl diphosphate in the cytosol. Dimethylallyltranstransferase, no gene assigned.
- geranyl diphosphate + isopentenyl diphosphate => 2-trans,6-trans-farnesyl diphosphate + diphosphate in the cytosol. Geranyltranstransferase, no gene assigned.
- 2 2-trans,6-trans-farnesyl diphosphate + NADPH => 2 diphosphate + squalene + NADP(+) in the cytosol. Squalene synthetase, no gene assigned.
- CoA + (R)-mevalonate + 2 NADP(+) <=> 2 NADPH + (S)-3-hydroxy-3-methylglutaryl-CoA in the cytosol. 3-hydroxy-3-methylglutaryl-coenzyme A reductase 2, no gene assigned.
- CoA + (R)-mevalonate + 2 NADP(+) <=> 2 NADPH + (S)-3-hydroxy-3-methylglutaryl-CoA in the cytosol. 3-hydroxy-3-methylglutaryl-coenzyme A reductase 1, no gene assigned.
- CoA + (S)-3-hydroxy-3-methylglutaryl-CoA <=> acetyl-CoA + acetoacetyl-CoA in the cytosol. Hydroxymethylglutaryl-CoA synthase, no gene assigned.
- oxygen + squalene + NADP(+) => NADPH + (S)-2,3-epoxysqualene in the cytosol. Squalene monooxygenase, no gene assigned.
- (S)-2,3-epoxysqualene => lanosterol in the cytosol. Lanosterol synthase, no gene assigned.
- 4 NADPH + NAD(+) + lanosterol + 3 oxygen => 4alpha-methylzymosterol + NADH + CO2 + 4 NADP(+) in the cytosol. Hypothetical enzyme, no gene assigned.
- 4alpha-methylzymosterol + 3 oxygen => intermediate zymosterol I in the cytosol. C-4 methylsterol oxidase, no gene assigned.
- intermediate zymosterol I => intermediate zymosterol II + CO2 in the cytosol. Sterol-4-alpha-carboxylate 3-dehydrogenase, decarboxylating, no gene assigned.
- NADPH + intermediate zymosterol II => zymosterol + NADP(+) in the cytosol. 3-keto-steroid reductase, no gene assigned.
- S-adenosyl-L-methionine + zymosterol => S-adenosyl-L-homocysteine + fecosterol in the cytosol. Sterol 24-C-methyltransferase, no gene assigned.
- fecosterol => episterol in the cytosol. C-8 sterol isomerase, no gene assigned.
- NADPH + episterol + oxygen => 5,7,24(28)-ergostatrienol + NADP(+) in the cytosol. C-5 sterol desaturase, no gene assigned.
- NADPH + 5,7,24(28)-ergostatrienol + oxygen => ergosta-5,7,22,24(28)-tetraen-3beta-ol + NADP(+) in the cytosol. Cytochrome P450 61, no gene assigned.
- NADPH + ergosta-5,7,22,24(28)-tetraen-3beta-ol => ergosterol + NADP(+) in the cytosol. Delta(24(24(1)))-sterol reductase, no gene assigned.
- S-adenosyl-L-methionine + zymosterol => S-adenosyl-L-homocysteine + ergosterol in the cytosol. cholestenol delta-isomerase, no gene assigned.
- 4 NADPH + 4alpha-methylzymosterol + NAD(+) + 3 oxygen => zymosterol + NADH + CO2 + 4 NADP(+) in the cytosol. Hypothetical enzyme, no gene assigned.
- reduced flavoprotein + lanosterol + oxygen => 4,4-dimethylcholesta-8,14,24-trienol + oxidized flavoprotein in the cytosol. Cytochrome P450 51, no gene assigned.
- NADPH + 4,4-dimethylcholesta-8,14,24-trienol => 4,4-dimethylzymosterol + NADP(+) in the cytosol. C-14 sterol reductase, no gene assigned.
- 4,4-dimethylzymosterol + 3 oxygen => intermediate methylzymosterol I in the cytosol. C-4 methylsterol oxidase, no gene assigned.
- intermediate methylzymosterol I => intermediate methylzymosterol II + CO2 in the cytosol. Sterol-4-alpha-carboxylate 3-dehydrogenase, decarboxylating, no gene assigned.
- intermediate methylzymosterol II + NADPH => 4alpha-methylzymosterol + NADP(+) in the cytosol. 3-keto-steroid reductase, no gene assigned.
- (R)-mevalonate + ATP => ADP + (R)-5-phosphomevalonate in the cytosol. Mevalonate kinase, no gene assigned.
- (R)-mevalonate + UTP => UDP + (R)-5-phosphomevalonate in the cytosol. Mevalonate kinase, no gene assigned.
- GTP + (R)-mevalonate => GDP + (R)-5-phosphomevalonate in the cytosol. Mevalonate kinase, no gene assigned.